MNXR203858: reaction in the MetaNetX namespace

Reaction: reduced [NADPH--hemoprotein reductase] (MNXM1090405) + 11-oxoprogesterone (MNXM1364622) + O2 (MNXM735438) = oxidized [NADPH--hemoprotein reductase] (MNXM1090406) + 21-deoxycortisone (MNXM35537) + H2O (WATER)
Not balanced or not checked.

The same reaction in each source database:
- Rhea 84243: 11-oxoprogesterone + reduced [NADPH--hemoprotein reductase] + O2 = 21-deoxycortisone + oxidized [NADPH--hemoprotein reductase] + H2O + H(+)
